Ncoa6 (MGI:MGI:1929915)
Organism: Mus musculus
Type: Gene Ontology causal activity model

Annotated activities:
- Ncoa6 has chromatin binding [direct assay: PMID 12446761]
- Ncoa6 has chromatin-protein adaptor activity; input Kmt2c; input Kmt2d [mutant phenotype: PMID 17021013]
- Ncoa6 has histone methyltransferase binding; input Kmt2c [physical interaction: PMID 17021013]
- Ncoa6 has histone methyltransferase binding; input Kmt2d [physical interaction: PMID 17021013]
- Ncoa6 acts causally upstream of or within positive regulation of DNA-templated transcription [direct assay: PMID 12556486]
- Ncoa6 acts causally upstream of or within heart development [mutant phenotype: PMID 12368298]
- Ncoa6 acts causally upstream of or within regulation of gene expression [mutant phenotype: PMID 17021013]
- Ncoa6 acts causally upstream of or within brain development [mutant phenotype: PMID 12556486]
- Ncoa6 acts causally upstream of or within labyrinthine layer blood vessel development (results in development of extraembryonic component) [mutant phenotype: PMID 12368298]
- Ncoa6 acts causally upstream of or within DNA damage response [sequence orthology: PMID 17500065]
- Ncoa6 has transcription coactivator activity [direct assay: PMID 10788465]
Other statements:
- Ncoa6 (located in nucleus) [direct assay: PMID 10788465]
- Ncoa6 (part of histone methyltransferase complex) [sequence orthology: PMID 17500065]
- Ncoa6 (part of transcription regulator complex) [direct assay: PMID 10681503]